# NMT1, N-myristoyltransferase 1 (Macaca mulatta)

Lipid-related gene in the LIPID MAPS Proteome Database (LMP014417). Gene ID 715885.

Alternate names: N-myristoyltransferase 1;
Map Location: chromosome:16